Benzo(a)pyrene (part 3 of 4)
Rattus norvegicus, Comparative Toxicogenomics Database, MeSH D001564

- HET0016 inhibits the reaction [Benzo(a)pyrene results in increased expression of NPPA mRNA] (PMID 19889059)
- 1-(1-methanesulfonylpiperidin-4-yl)-3-(4-trifluoromethoxyphenyl)urea inhibits the reaction [Benzo(a)pyrene results in increased expression of NPPB mRNA] (PMID 21383588)
- HET0016 inhibits the reaction [Benzo(a)pyrene results in increased expression of NPPB mRNA] (PMID 19889059)
- [Benzo(a)pyrene co-treated with 1,2,5,6-dibenzanthracene] affects the expression of NQO1 mRNA (PMID 18711122)
- [Benzo(a)pyrene co-treated with benzo(b)fluoranthene] affects the expression of NQO1 mRNA (PMID 18711122)
- [Benzo(a)pyrene co-treated with fluoranthene] affects the expression of NQO1 mRNA (PMID 18711122)
- Dicumarol inhibits the reaction [Benzo(a)pyrene results in increased activity of NQO1 protein] (PMID 19497421)
- 2-methyl-2H-pyrazole-3-carboxylic acid (2-methyl-4-o-tolylazophenyl)amide inhibits the reaction [Phenobarbital promotes the reaction [Benzo(a)pyrene results in increased expression of NR1I3 mRNA]] (PMID 25489928)
- Phenobarbital promotes the reaction [Benzo(a)pyrene results in increased expression of NR1I3 mRNA] (PMID 25489928)
- Resveratrol affects the reaction [Benzo(a)pyrene affects the expression of NRF1 mRNA] (PMID 32619457)
- Resveratrol affects the reaction [Benzo(a)pyrene affects the expression of NRF1 protein] (PMID 32619457)
- [Benzo(a)pyrene co-treated with 1,2,5,6-dibenzanthracene] affects the expression of NUP58 mRNA (PMID 18711122)
- [Benzo(a)pyrene co-treated with 1,2,5,6-dibenzanthracene] affects the expression of NUPR1 mRNA (PMID 18711122)
- [Benzo(a)pyrene co-treated with benzo(b)fluoranthene] affects the expression of NUPR1 mRNA (PMID 18711122)
- [Benzo(a)pyrene co-treated with 1,2,5,6-dibenzanthracene] affects the expression of PFKFB1 mRNA (PMID 18711122)
- [Benzo(a)pyrene co-treated with benzo(b)fluoranthene] affects the expression of PFKFB1 mRNA (PMID 18711122)
- [Benzo(a)pyrene co-treated with fluoranthene] affects the expression of PFKFB1 mRNA (PMID 18711122)
- Benzo(a)pyrene promotes the reaction [sodium arsenite results in increased expression of PGAM1 protein] (PMID 16456883)
- sodium arsenite promotes the reaction [Benzo(a)pyrene results in increased expression of PGAM1 protein] (PMID 16456883)
- Benzo(a)pyrene results in increased mutagenesis of and results in decreased activity of PIGA protein (PMID 19965957, 27931811)
- [Resveratrol co-treated with Benzo(a)pyrene] results in increased expression of PINK1 protein (PMID 32619457)
- [Benzo(a)pyrene co-treated with Diethylhexyl Phthalate] results in increased expression of PPARA mRNA (PMID 20920559)
- [Benzo(a)pyrene co-treated with Diethylhexyl Phthalate] results in increased expression of PPARG mRNA (PMID 20920559)
- [Benzo(a)pyrene co-treated with Diethylhexyl Phthalate] results in increased expression of PPARG protein (PMID 20920559)
- Benzo(a)pyrene affects the expression of and affects the phosphorylation of PPARGC1A protein (PMID 32619457)
- Resveratrol affects the reaction [Benzo(a)pyrene affects the expression of and affects the phosphorylation of PPARGC1A protein] (PMID 32619457)
- Resveratrol affects the reaction [Benzo(a)pyrene affects the expression of PPARGC1A mRNA] (PMID 32619457)
- [Resveratrol co-treated with Benzo(a)pyrene] results in increased expression of PRKN protein (PMID 32619457)
- Benzo(a)pyrene promotes the reaction [Sulpiride results in increased expression of PRL protein] (PMID 26466350)
- sodium arsenate promotes the reaction [Benzo(a)pyrene results in decreased expression of PRPH mRNA] (PMID 16456883)
- sodium arsenate promotes the reaction [Benzo(a)pyrene results in decreased expression of PRPH protein] (PMID 16456883)
- [Benzo(a)pyrene co-treated with 1,2,5,6-dibenzanthracene] affects the expression of PTGR1 mRNA (PMID 18711122)
- [Benzo(a)pyrene co-treated with benzo(b)fluoranthene] affects the expression of PTGR1 mRNA (PMID 18711122)
- [Benzo(a)pyrene co-treated with dibenzo(a,l)pyrene] affects the expression of PTGR1 mRNA (PMID 18711122)
- [Benzo(a)pyrene co-treated with fluoranthene] affects the expression of PTGR1 mRNA (PMID 18711122)
- 4-(4-fluorophenyl)-2-(4-hydroxyphenyl)-5-(4-pyridyl)imidazole inhibits the reaction [[TNF protein co-treated with Benzo(a)pyrene] results in increased expression of PTGS2 protein] (PMID 21745554)
- naringenin inhibits the reaction [Benzo(a)pyrene results in increased expression of PTGS2 protein] (PMID 27206700)
- [TNF protein co-treated with Benzo(a)pyrene] results in increased expression of PTGS2 mRNA (PMID 21745554)
- [TNF protein co-treated with Benzo(a)pyrene] results in increased expression of PTGS2 protein (PMID 21745554)
- [Benzo(a)pyrene co-treated with Dibutyl Phthalate] results in increased expression of PYCARD mRNA (PMID 36592837)
- [Benzo(a)pyrene co-treated with Dibutyl Phthalate] results in increased expression of PYCARD protein (PMID 36592837)
- [Sulfur Dioxide co-treated with Benzo(a)pyrene] results in increased expression of RB1 mRNA (PMID 19408242)
- [Sulfur Dioxide co-treated with Benzo(a)pyrene] results in increased expression of RB1 protein (PMID 19408242)
- Sulfur Dioxide promotes the reaction [Benzo(a)pyrene results in decreased expression of RB1 mRNA] (PMID 20064080)
- Sulfur Dioxide promotes the reaction [Benzo(a)pyrene results in decreased expression of RB1 protein] (PMID 20064080)
- Benzo(a)pyrene promotes the reaction [Dibutyl Phthalate results in increased expression of RBPJ mRNA] (PMID 35378083)
- Benzo(a)pyrene promotes the reaction [Dibutyl Phthalate results in increased expression of RBPJ protein] (PMID 35378083)
- Dibutyl Phthalate promotes the reaction [Benzo(a)pyrene results in increased expression of RBPJ mRNA] (PMID 35378083)
- Dibutyl Phthalate promotes the reaction [Benzo(a)pyrene results in increased expression of RBPJ protein] (PMID 35378083)
- [Benzo(a)pyrene co-treated with Dibutyl Phthalate] results in increased expression of RELA mRNA (PMID 36592837)
- [Benzo(a)pyrene co-treated with Dibutyl Phthalate] results in increased expression of RELA protein (PMID 36592837)
- Glycyrrhizic Acid inhibits the reaction [Benzo(a)pyrene affects the localization of RELA protein] (PMID 22051199)
- naringenin inhibits the reaction [Benzo(a)pyrene results in increased expression of RELA protein] (PMID 27206700)
- 4-(4-fluorophenyl)-2-(4-hydroxyphenyl)-5-(4-pyridyl)imidazole inhibits the reaction [Benzo(a)pyrene promotes the reaction [TNF protein results in increased expression of RPS6KA5 protein modified form]] (PMID 25233930)
- Benzo(a)pyrene promotes the reaction [TNF protein results in increased expression of RPS6KA5 protein modified form] (PMID 25233930)
- [Benzo(a)pyrene co-treated with 1,2,5,6-dibenzanthracene] affects the expression of RRAD mRNA (PMID 18711122)
- [Benzo(a)pyrene co-treated with dibenzo(a,l)pyrene] affects the expression of RRAD mRNA (PMID 18711122)
- [Benzo(a)pyrene co-treated with fluoranthene] affects the expression of RRAD mRNA (PMID 18711122)
- [Benzo(a)pyrene co-treated with 1,2,5,6-dibenzanthracene] affects the expression of SERPIND1 mRNA (PMID 18711122)
- ramelteon inhibits the reaction [Benzo(a)pyrene results in increased expression of SIRT3 mRNA] (PMID 35940284)
- ramelteon inhibits the reaction [Benzo(a)pyrene results in increased expression of SIRT3 protein] (PMID 35940284)
- 2-methyl-2H-pyrazole-3-carboxylic acid (2-methyl-4-o-tolylazophenyl)amide inhibits the reaction [Benzo(a)pyrene results in increased expression of SLC13A5 mRNA] (PMID 26303333)
- [Benzo(a)pyrene co-treated with 1,2,5,6-dibenzanthracene] affects the expression of SLC16A1 mRNA (PMID 18711122)
- [Benzo(a)pyrene co-treated with benzo(b)fluoranthene] affects the expression of SLC16A1 mRNA (PMID 18711122)
- [Benzo(a)pyrene co-treated with fluoranthene] affects the expression of SLC16A1 mRNA (PMID 18711122)
- [Benzo(a)pyrene co-treated with 1,2,5,6-dibenzanthracene] affects the expression of SMAD3 mRNA (PMID 18711122)
- [Benzo(a)pyrene co-treated with benzo(b)fluoranthene] affects the expression of SMAD3 mRNA (PMID 18711122)
- [Benzo(a)pyrene co-treated with dibenzo(a,l)pyrene] affects the expression of SMAD3 mRNA (PMID 18711122)
- [Benzo(a)pyrene co-treated with fluoranthene] affects the expression of SMAD3 mRNA (PMID 18711122)
- Benzo(a)pyrene promotes the reaction [sodium arsenite results in increased expression of SOD1 protein] (PMID 16456883)
- sodium arsenite promotes the reaction [Benzo(a)pyrene results in increased expression of SOD1 protein] (PMID 16456883)
- [Benzo(a)pyrene co-treated with 1,2,5,6-dibenzanthracene] affects the expression of SPP1 mRNA (PMID 18711122)
- [Benzo(a)pyrene co-treated with benzo(b)fluoranthene] affects the expression of SPP1 mRNA (PMID 18711122)
- [Benzo(a)pyrene co-treated with dibenzo(a,l)pyrene] affects the expression of SPP1 mRNA (PMID 18711122)
- [Benzo(a)pyrene co-treated with 1,2,5,6-dibenzanthracene] affects the expression of SPTBN2 mRNA (PMID 18711122)
- [Benzo(a)pyrene co-treated with benzo(b)fluoranthene] affects the expression of SPTBN2 mRNA (PMID 18711122)
- [Benzo(a)pyrene co-treated with dibenzo(a,l)pyrene] affects the expression of SPTBN2 mRNA (PMID 18711122)
- [Benzo(a)pyrene co-treated with fluoranthene] affects the expression of SPTBN2 mRNA (PMID 18711122)
- Resveratrol affects the reaction [Benzo(a)pyrene affects the expression of SQSTM1 protein] (PMID 32619457)
- SULT1A1 protein results in increased sulfation of Benzo(a)pyrene (PMID 11181495)
- Resveratrol affects the reaction [Benzo(a)pyrene affects the expression of TFAM mRNA] (PMID 32619457)
- Resveratrol affects the reaction [Benzo(a)pyrene affects the expression of TFAM protein] (PMID 32619457)
- Benzo(a)pyrene promotes the reaction [Dibutyl Phthalate results in decreased expression of TGFB1 protein] (PMID 35378083)
- [Benzo(a)pyrene co-treated with Dibutyl Phthalate] results in increased expression of TLR4 mRNA (PMID 36592837)
- [Benzo(a)pyrene co-treated with Dibutyl Phthalate] results in increased expression of TLR4 protein (PMID 36592837)
- 4-(4-fluorophenyl)-2-(4-hydroxyphenyl)-5-(4-pyridyl)imidazole inhibits the reaction [[TNF protein co-treated with Benzo(a)pyrene] results in increased expression of TNF protein] (PMID 21745554)
- Benzo(a)pyrene promotes the reaction [TNF protein results in increased abundance of Dinoprostone] (PMID 21745554)
- Benzo(a)pyrene promotes the reaction [TNF protein results in increased expression of TNF mRNA] (PMID 21745554, 21745554)
- [TNF protein co-treated with Benzo(a)pyrene] results in increased phosphorylation of TP53 protein (PMID 21745554)
- TNF protein inhibits the reaction [Benzo(a)pyrene results in increased abundance of 9,10-dihydro-9,10-dihydroxybenzo(a)pyrene] (PMID 24025706)
- TNF protein inhibits the reaction [Benzo(a)pyrene results in increased abundance of benzo(a)pyrene-1,6-quinone] (PMID 24025706)
- TNF protein inhibits the reaction [Benzo(a)pyrene results in increased abundance of benzo(a)pyrene-6,12-quinone] (PMID 24025706)
- TNF protein inhibits the reaction [Benzo(a)pyrene results in increased abundance of benzo(a)pyrene 7,8-dihydrodiol] (PMID 24025706)
- TNF protein promotes the reaction [Benzo(a)pyrene results in increased abundance of benzo(a)pyrene-7,8-dihydrodiol-9,10-epoxide-DNA] (PMID 21745554)
- TNF protein promotes the reaction [Benzo(a)pyrene results in increased abundance of Dinoprostone] (PMID 21745554)
- TNF protein results in increased susceptibility to Benzo(a)pyrene (PMID 21745554)
- TNF results in decreased abundance of Benzo(a)pyrene (PMID 24025706)
- TNF results in increased susceptibility to Benzo(a)pyrene (PMID 24025706)
- Benzo(a)pyrene results in increased expression of and results in increased phosphorylation of TP53 protein (PMID 15459018)
- [Benzo(a)pyrene results in increased mutagenesis of TP53 gene] which affects the folding of TP53 protein (PMID 9314051, 9314051)
- Roscovitine inhibits the reaction [Benzo(a)pyrene results in increased phosphorylation of TP53 protein] (PMID 34529316)
- [Sulfur Dioxide co-treated with Benzo(a)pyrene] results in increased expression of TP53 mRNA (PMID 19408242)
- [Sulfur Dioxide co-treated with Benzo(a)pyrene] results in increased expression of TP53 protein (PMID 19408242)
- Sulfur Dioxide promotes the reaction [Benzo(a)pyrene results in increased expression of TP53 mRNA] (PMID 20064080)
- Sulfur Dioxide promotes the reaction [Benzo(a)pyrene results in increased expression of TP53 protein] (PMID 20064080)
- Tetrachlorodibenzodioxin inhibits the reaction [Benzo(a)pyrene results in increased expression of and results in increased phosphorylation of TP53 protein] (PMID 15459018)
- [Benzo(a)pyrene co-treated with 1,2,5,6-dibenzanthracene] affects the expression of TSC22D3 mRNA (PMID 18711122)
- [Benzo(a)pyrene co-treated with 1,2,5,6-dibenzanthracene] affects the expression of TUBB5 mRNA (PMID 18711122)
- [Benzo(a)pyrene co-treated with benzo(b)fluoranthene] affects the expression of TUBB5 mRNA (PMID 18711122)
- [Benzo(a)pyrene co-treated with dibenzo(a,l)pyrene] affects the expression of TUBB5 mRNA (PMID 18711122)
- [Benzo(a)pyrene co-treated with fluoranthene] affects the expression of TUBB5 mRNA (PMID 18711122)
- Benzo(a)pyrene promotes the reaction [sodium arsenite results in increased expression of TXN1 protein] (PMID 16456883)
- sodium arsenite promotes the reaction [Benzo(a)pyrene results in increased expression of TXN1 protein] (PMID 16456883)
- [Benzo(a)pyrene co-treated with 1,2,5,6-dibenzanthracene] affects the expression of UGCG mRNA (PMID 18711122)
- 2-methyl-2H-pyrazole-3-carboxylic acid (2-methyl-4-o-tolylazophenyl)amide inhibits the reaction [Phenobarbital promotes the reaction [Benzo(a)pyrene results in increased expression of UGT1A6 mRNA]] (PMID 25489928)
- Phenobarbital promotes the reaction [Benzo(a)pyrene results in increased expression of UGT1A6 mRNA] (PMID 25489928)
- UGT1A7 protein results in increased glucuronidation of Benzo(a)pyrene (PMID 15502008)
- UGT1A7 protein results in increased glucuronidation of Benzo(a)pyrene metabolite (PMID 15502008)
- 2-methyl-2H-pyrazole-3-carboxylic acid (2-methyl-4-o-tolylazophenyl)amide inhibits the reaction [Phenobarbital promotes the reaction [Benzo(a)pyrene results in increased expression of UGT1A8 mRNA]] (PMID 25489928)
- Phenobarbital promotes the reaction [Benzo(a)pyrene results in increased expression of UGT1A8 mRNA] (PMID 25489928)
- UGT1A8 protein results in increased glucuronidation of Benzo(a)pyrene metabolite (PMID 15502008)
- 2-methyl-2H-pyrazole-3-carboxylic acid (2-methyl-4-o-tolylazophenyl)amide inhibits the reaction [Benzo(a)pyrene promotes the reaction [Phenobarbital results in increased expression of UGT1A9 mRNA]] (PMID 25489928)
- 2-methyl-2H-pyrazole-3-carboxylic acid (2-methyl-4-o-tolylazophenyl)amide inhibits the reaction [Phenobarbital promotes the reaction [Benzo(a)pyrene results in increased expression of UGT1A9 mRNA]] (PMID 25489928)
- Phenobarbital promotes the reaction [Benzo(a)pyrene results in increased expression of UGT1A9 mRNA] (PMID 25489928)
- naringenin inhibits the reaction [Benzo(a)pyrene results in increased activity of XDH protein] (PMID 27206700)

Effects on cell and tissue processes:
- Benzo(a)pyrene affects 5-methylcytosine metabolic process, in CA1 Region, Hippocampal, Pyramidal Cells (PMID 39967322)
- [Benzo(a)pyrene affects 5-methylcytosine metabolic process] which results in increased abundance of 5-Methylcytosine, in CA1 Region, Hippocampal, Pyramidal Cells (PMID 39967322)
- Benzo(a)pyrene results in decreased activation of protein kinase B activity, in Liver, Epithelial Cells, Cell Line (PMID 34283317)
- Benzo(a)pyrene results in decreased adult locomotory behavior (PMID 16858674)
- acetyl-11-ketoboswellic acid inhibits the reaction [Benzo(a)pyrene results in increased alkaline phosphatase activity], in Serum (PMID 35437857)
- Benzo(a)pyrene results in increased alkaline phosphatase activity, in Serum (PMID 35437857)
- Benzo(a)pyrene affects amino acid metabolic process, in Lung (PMID 36736873)
- [Benzo(a)pyrene affects amino acid metabolic process] which affects the abundance of Pyrrolidonecarboxylic Acid, in Lung (PMID 36736873)
- [Benzo(a)pyrene affects amino acid metabolic process] which results in decreased abundance of Glutamine, in Lung (PMID 36736873)
- [Benzo(a)pyrene affects amino acid metabolic process] which results in increased abundance of Asparagine, in Lung (PMID 36736873)
- [Benzo(a)pyrene affects amino acid metabolic process] which results in increased abundance of beta-Alanine, in Lung (PMID 36736873)
- [Benzo(a)pyrene affects amino acid metabolic process] which results in increased abundance of Cystine, in Lung (PMID 36736873)
- [Benzo(a)pyrene affects amino acid metabolic process] which results in increased abundance of Histidine, in Lung (PMID 36736873)
- [Benzo(a)pyrene affects amino acid metabolic process] which results in increased abundance of Isoleucine, in Lung (PMID 36736873)
- [Benzo(a)pyrene affects amino acid metabolic process] which results in increased abundance of Leucine, in Lung (PMID 36736873)
- [Benzo(a)pyrene affects amino acid metabolic process] which results in increased abundance of Methionine, in Lung (PMID 36736873)
- [Benzo(a)pyrene affects amino acid metabolic process] which results in increased abundance of methionine sulfoxide, in Lung (PMID 36736873)
- [Benzo(a)pyrene affects amino acid metabolic process] which results in increased abundance of Ornithine, in Lung (PMID 36736873)
- [Benzo(a)pyrene affects amino acid metabolic process] which results in increased abundance of Phenylalanine, in Lung (PMID 36736873)
- [Benzo(a)pyrene affects amino acid metabolic process] which results in increased abundance of Serine, in Lung (PMID 36736873)
- [Benzo(a)pyrene affects amino acid metabolic process] which results in increased abundance of Threonine, in Lung (PMID 36736873)
- [Benzo(a)pyrene affects amino acid metabolic process] which results in increased abundance of Tryptophan, in Lung (PMID 36736873)
- [Benzo(a)pyrene affects amino acid metabolic process] which results in increased abundance of Tyrosine, in Lung (PMID 36736873)
- [Benzo(a)pyrene affects amino acid metabolic process] which results in increased abundance of Valine, in Lung (PMID 36736873)
- [Benzo(a)pyrene affects regulation of hair cycle] which results in decreased anagen, in Animal Fur (PMID 39967322)
- 1,3-dihydroxy-4,4,5,5-tetramethyl-2-(4-carboxyphenyl)tetrahydroimidazole promotes the reaction [Benzo(a)pyrene results in increased apoptotic process], in Liver, Epithelial Cells, Cell Line (PMID 26086121)
- Benzo(a)pyrene results in increased apoptotic process, in Liver, Epithelial Cells, Cell Line (PMID 24246761, 26086121)
- Benzo(a)pyrene results in increased apoptotic process, in Hippocampus, Neurons (PMID 23510837)
- Benzo(a)pyrene results in increased apoptotic process, in CA1 Region, Hippocampal, Neurons (PMID 32619457)
- Benzo(a)pyrene results in increased apoptotic process, in Brain, Neurons, Cells, Cultured (PMID 34529316)
- Benzo(a)pyrene results in increased apoptotic process, in Cerebral Cortex, Neurons (PMID 34529316)
- Docosahexaenoic Acids inhibits the reaction [Benzo(a)pyrene results in increased apoptotic process], in Liver, Epithelial Cells, Cell Line (PMID 24246761)
- Eicosapentaenoic Acid inhibits the reaction [Benzo(a)pyrene results in increased apoptotic process], in Liver, Epithelial Cells, Cell Line (PMID 24246761)
- Resveratrol inhibits the reaction [Benzo(a)pyrene results in increased apoptotic process], in CA1 Region, Hippocampal, Neurons (PMID 32619457)
- Roscovitine inhibits the reaction [Benzo(a)pyrene results in increased apoptotic process], in Brain, Neurons, Cells, Cultured (PMID 34529316)
- S-Nitroso-N-Acetylpenicillamine inhibits the reaction [Benzo(a)pyrene results in increased apoptotic process], in Liver, Epithelial Cells, Cell Line (PMID 26086121)
- Benzo(a)pyrene affects ATP metabolic process, in Hippocampus (PMID 32619457)
- [Benzo(a)pyrene affects ATP metabolic process] which results in decreased abundance of Adenosine Triphosphate, in Hippocampus (PMID 32619457)
- Resveratrol inhibits the reaction [[Benzo(a)pyrene affects ATP metabolic process] which results in decreased abundance of Adenosine Triphosphate], in Hippocampus (PMID 32619457)
- [Benzo(a)pyrene co-treated with Resveratrol] results in increased autophagosome assembly, in Hippocampus (PMID 32619457)
- Benzo(a)pyrene results in increased autophagosome assembly, in Hippocampus (PMID 32619457)
- Benzo(a)pyrene affects carbohydrate metabolic process, in Lung (PMID 36736873)
- [Benzo(a)pyrene affects carbohydrate metabolic process] which results in increased abundance of glucose-1-phosphate, in Lung (PMID 36736873)
- Benzo(a)pyrene affects carboxylic acid metabolic process, in Lung (PMID 36736873)
- [Benzo(a)pyrene affects carboxylic acid metabolic process] which results in decreased abundance of 2,3-Diphosphoglycerate, in Lung (PMID 36736873)
- [Benzo(a)pyrene affects carboxylic acid metabolic process] which results in increased abundance of 3-Hydroxybutyric Acid, in Lung (PMID 36736873)
- [Benzo(a)pyrene affects carboxylic acid metabolic process] which results in increased abundance of aminomalonic acid, in Lung (PMID 36736873)
- [Benzo(a)pyrene affects carboxylic acid metabolic process] which results in increased abundance of malic acid, in Lung (PMID 36736873)
- [Benzo(a)pyrene affects carboxylic acid metabolic process] which results in increased abundance of Succinic Acid, in Lung (PMID 36736873)
- [Benzo(a)pyrene co-treated with Oxygen] results in increased cellular lipid catabolic process, in Lung (PMID 24657529)
- Benzo(a)pyrene results in increased cellular response to 2,3,7,8-tetrachlorodibenzodioxine, in Hepatocytes, Cell Line, Tumor (PMID 26022396)
- [Benzo(a)pyrene results in increased cellular response to 2,3,7,8-tetrachlorodibenzodioxine] which results in increased positive regulation of transcription from RNA polymerase II promoter involved in cellular response to chemical stimulus, in Hepatocytes, Cell Line, Tumor (PMID 26022396)
- Benzo(a)pyrene results in increased cellular response to DNA damage stimulus, in Lung (PMID 24657529)
- Oxygen promotes the reaction [Benzo(a)pyrene results in increased cellular response to DNA damage stimulus], in Lung (PMID 24657529)
- Benzo(a)pyrene results in increased cellular response to organic cyclic compound, in Hepatocytes, Cell Line, Tumor (PMID 26022396)
- [Benzo(a)pyrene results in increased cellular response to organic cyclic compound] which results in increased positive regulation of transcription from RNA polymerase II promoter involved in cellular response to chemical stimulus, in Hepatocytes, Cell Line, Tumor (PMID 26022396)
- Benzo(a)pyrene results in increased citrate transport, in Hepatocytes, Cells, Cultured (PMID 26303333)
- Benzo(a)pyrene affects creatinine metabolic process, in Lung (PMID 36736873)
- [Benzo(a)pyrene affects creatinine metabolic process] which results in increased abundance of Creatinine, in Lung (PMID 36736873)
- Benzo(a)pyrene affects cysteine metabolic process, in Lung (PMID 36736873)
- [Benzo(a)pyrene affects cysteine metabolic process] which results in increased abundance of Cysteine, in Lung (PMID 36736873)
- acetyl-11-ketoboswellic acid inhibits the reaction [Benzo(a)pyrene results in increased cytochrome-b5 reductase activity, acting on NADH], in Lung, Microsomes (PMID 35437857)
- Benzo(a)pyrene results in increased cytochrome-b5 reductase activity, acting on NADH, in Lung, Microsomes (PMID 35437857)
- Benzo(a)pyrene results in increased cytochrome-c oxidase activity, in Liver, Mitochondria (PMID 15207643)
- Benzo(a)pyrene results in decreased dendrite arborization, in CA1 Region, Hippocampal, Pyramidal Cells (PMID 39967322)
- Benzo(a)pyrene results in decreased dendrite extension, in CA1 Region, Hippocampal, Pyramidal Cells (PMID 39967322)
- Benzo(a)pyrene results in decreased dendritic spine morphogenesis, in CA1 Region, Hippocampal, Pyramidal Cells (PMID 39967322)
- Benzo(a)pyrene results in increased detection of oxidative stress, in Serum (PMID 34027802)
- Benzo(a)pyrene results in increased detection of oxidative stress, in Lung (PMID 36736873)
- [Benzo(a)pyrene results in increased detection of oxidative stress] which results in increased abundance of Malondialdehyde, in Serum (PMID 34027802)
- [Benzo(a)pyrene results in increased detection of oxidative stress] which results in increased abundance of Malondialdehyde, in Lung (PMID 36736873)
- Catechin analog inhibits the reaction [[Benzo(a)pyrene results in increased detection of oxidative stress] which results in increased abundance of Malondialdehyde], in Serum (PMID 34027802)
- Benzo(a)pyrene affects developmental process (PMID 39967322)
- [Benzo(a)pyrene affects developmental process] which affects tooth eruption, in Incisor (PMID 39967322)
- Benzo(a)pyrene results in increased D-glutamyltransferase activity, in Lung (PMID 34999049)
- Benzo(a)pyrene results in increased D-glutamyltransferase activity, in Serum (PMID 34999049)
- [IL27 protein co-treated with IFNL3 protein] inhibits the reaction [Benzo(a)pyrene results in increased D-glutamyltransferase activity], in Lung (PMID 34999049)
- [IL27 protein co-treated with IFNL3 protein] inhibits the reaction [Benzo(a)pyrene results in increased D-glutamyltransferase activity], in Serum (PMID 34999049)
- Benzo(a)pyrene results in increased DNA catabolic process, endonucleolytic, in Lung (PMID 34027802)
- Catechin analog affects the reaction [Benzo(a)pyrene results in increased DNA catabolic process, endonucleolytic], in Lung (PMID 34027802)
- Benzo(a)pyrene results in decreased DNA methylation on cytosine within a CG sequence, in Hippocampus (PMID 30085273)
- Benzo(a)pyrene results in increased DNA modification, in Brain, Neurons, Cells, Cultured (PMID 34529316)
- Benzo(a)pyrene inhibits the reaction [Sulpiride results in decreased dopamine biosynthetic process], in Hypothalamus (PMID 26466350)
- Benzo(a)pyrene affects erythrocyte homeostasis, in Erythrocytes (PMID 35437857)
- Benzo(a)pyrene affects ethanolamine metabolic process, in Lung (PMID 36736873)
- [Benzo(a)pyrene affects ethanolamine metabolic process] which results in decreased abundance of Ethanolamine, in Lung (PMID 36736873)
- Benzo(a)pyrene affects fatty acid metabolic process, in Lung (PMID 36736873)
- [Benzo(a)pyrene affects fatty acid metabolic process] which results in decreased abundance of Oleic Acid, in Lung (PMID 36736873)
- [Benzo(a)pyrene affects fatty acid metabolic process] which results in decreased abundance of Palmitic Acid, in Lung (PMID 36736873)
- [Benzo(a)pyrene affects fatty acid metabolic process] which results in decreased abundance of stearic acid, in Lung (PMID 36736873)
- Benzo(a)pyrene results in decreased gap junction channel activity, in Sertoli Cells, Cells, Cultured (PMID 31568845)
- Lycopene inhibits the reaction [Benzo(a)pyrene results in decreased gap junction channel activity], in Sertoli Cells, Cells, Cultured (PMID 31568845)
- Benzo(a)pyrene results in decreased gap junction-mediated intercellular transport, in Liver, Epithelial Cells, Cell Line (PMID 34283317)
- Chir 99021 promotes the reaction [Benzo(a)pyrene results in decreased gap junction-mediated intercellular transport], in Liver, Epithelial Cells, Cell Line (PMID 34283317)
- Benzo(a)pyrene affects glucose metabolic process, in Lung (PMID 36736873)
- [Benzo(a)pyrene affects glucose metabolic process] which results in decreased abundance of allose, in Lung (PMID 36736873)
- Benzo(a)pyrene results in decreased glutathione biosynthetic process, in Hippocampus (PMID 28412278)
- acetyl-11-ketoboswellic acid inhibits the reaction [[Benzo(a)pyrene affects glutathione metabolic process] which results in decreased abundance of Glutathione], in Lung (PMID 35437857)
- Benzo(a)pyrene affects glutathione metabolic process, in Lung (PMID 27206700, 35437857, 36736873)
- Benzo(a)pyrene affects glutathione metabolic process, in Testis (PMID 38278498)
- [Benzo(a)pyrene affects glutathione metabolic process] which results in decreased abundance of Glutathione, in Lung (PMID 35437857, 36736873)
- [Benzo(a)pyrene affects glutathione metabolic process] which results in increased abundance of Glutathione, in Testis (PMID 38278498)
- Benzo(a)pyrene results in increased glutathione metabolic process, in Testis (PMID 31568845)
- [Benzo(a)pyrene results in increased glutathione metabolic process] which results in decreased abundance of Glutathione, in Testis (PMID 31568845)
- Lycopene inhibits the reaction [Benzo(a)pyrene results in increased glutathione metabolic process], in Testis (PMID 31568845)
- Lycopene inhibits the reaction [[Benzo(a)pyrene results in increased glutathione metabolic process] which results in decreased abundance of Glutathione], in Testis (PMID 31568845)
- naringenin inhibits the reaction [Benzo(a)pyrene affects glutathione metabolic process], in Lung (PMID 27206700)
- acetyl-11-ketoboswellic acid inhibits the reaction [Benzo(a)pyrene results in decreased glutathione peroxidase activity], in Lung (PMID 35437857)
